Research progress on extraction technology and biomedical function of natural sugar substitutes
Research progress on extraction technology and biomedical function of natural sugar substitutes. Pengyu Lei, et al. Front Nutr. 2022;9:952147. PMC9414081, F10

The mechanism of stevia glycoside in hypoglycemic, anti-inflammatory, and hypolipidemic. (A) Stevia glycoside binds to sweet receptors (T1R2–T1R3 dimer), prompting the endoplasmic reticulum to release Ca2+. Ca2+ opens the transient receptor potential ion channel protein 5 (TRPM5), allowing Na+ to enter and generate action potentials. At the same time, glucose is transferred to the mitochondria by enhanced diffusion of glucose transporter to generate ATP, which inhibits the opening of the ATP-sensitive potassium (KATP) and increases action potential production. Finally, the action potential opens the voltage-dependent calcium channel (VDCC), which allows Ca2+ to flow in. Thus, an increase in Ca2+ in β cells stimulates insulin secretion and hypoglycemia. (B) Stevia glycoside reduces the inflammatory factors IL-1β And IL-6 production, as well as the phosphorylation of two critical MAPK pathway proteins, p38 and ERK, as well as decreased TNF-α expression and hence NF-κB activation, all of which contribute to inflammation resistance. (C) Stevia glycoside decreases intracellular cholesterol by inhibiting HMGCR expression, the rate-limiting enzyme in the de novo cholesterol synthesis pathway, while increasing the cell surface LDL binding receptor (LDLR), promoting cholesterol breakdown in the cell, and the LDLR returns to the cell surface, resulting in hypolipidemia.

Automatic matches of the figure's words to Homo sapiens gene names (unchecked): HMGCR, LDLR, TRPM5
Automatic matches of the figure's words to Mus musculus gene names (unchecked): Hmgcr, Ldlr, Trpm5
